Compound: Hydroxychlorobactene
KEGG compound C15911

Properties
* Formula: C40H54O
* Exact mass: 550.4175
* Mol weight: 550.85

Reactions
* Chlorobactene + H2O <=> Hydroxychlorobactene (R07543, EC 4.2.1.131)
* Hydroxychlorobactene <=> Hydroxychlorobactene glucoside (R07544)

Pathways
* Carotenoid biosynthesis (map00906)
* Biosynthesis of secondary metabolites (map01110)

Classification
* Lipids > PR  Prenol lipids > PR01 Isoprenoids > PR0107 C40 isoprenoids (tetraterpenes)

Cross-references
* PubChem: 47205229
* ChEBI: 80169
* LIPIDMAPS: LMPR01070165
* KNApSAcK: C00022851
* J-GLOBAL: J2.796.859G
